ZNF280C (zinc finger protein 280C)
Signalling relations curated in SPIKE. Organism: Homo sapiens.

- Upstream: ATR regulates (effect not stated) ZNF280C by phosphorylation. Stokes et al (Comb Lab) [Stokes 2007, PMID 18077418]
- Upstream: ATM regulates (effect not stated) ZNF280C by phosphorylation [Matsuoka 2007, PMID 17525332]